Basal body;Centrosome
Organism: Homo sapiens
Source: HPA subcellular, main location

Members (33):
ALPK1, CABCOCO1, CCDC74A, CCDC74B, CDK5RAP2, CEP152, CEP170, CEP19, CEP43, CEP63, CKAP5, CROCC, DNAH14, DYNC2I1, EXTL1, FBF1, FHDC1, KIF6, MKKS, NIN, ODAD4, PCDHB15, RABL2A, RABL2B, SDCCAG8, SPICE1, TAPT1, TBC1D31, TEX12, TUBGCP2, TUBGCP5, VASH1, WDR90